MNXR202507: reaction in the MetaNetX namespace

Reaction: reduced [NADPH--hemoprotein reductase] + O2 + tetradecane = oxidized [NADPH--hemoprotein reductase] + 7-tetradecanol + H2O
Not balanced or not checked.

The same reaction in each source database:
- Rhea 76743: tetradecane + reduced [NADPH--hemoprotein reductase] + O2 = 7-tetradecanol + oxidized [NADPH--hemoprotein reductase] + H2O + H(+)
